MNXR200256: reaction in the MetaNetX namespace

Reaction: malonyl-CoA (MNXM1106093) + [CorK polyketide synthase] intermediate I (MNXM1562675) + 2 H(+) (MNXM1) + NADPH (MNXM738702) = CO2 (MNXM13) + [CorK polyketide synthase] intermediate II (MNXM1562807) + NADP(+) (MNXM5) + CoA (MNXM727276) + H2O (WATER)
Mass and charge balanced.

The same reaction in each source database:
- MetaCyc RXN-23750: [CorK polyketide synthase] intermediate I + malonyl-CoA + NADPH + 2 H+ => [CorK polyketide synthase] intermediate II + coenzyme A + CO2 + H2O + NADP+
